Reaction: benzoyl-CoA (MNXM1363941) + xi-progoitrin (MNXM736912) = 2-benzoyloxy-3-butenylglucosinolate (MNXM14205) + CoA (MNXM727276)
Mass and charge balanced.

The same reaction in each source database:
- MetaCyc: xi-progoitrin + benzoyl-CoA => 2-benzoyloxy-3-butenylglucosinolate + coenzyme A
- ModelSEED: Benzoyl-CoA + 2-hydroxy-3-butenylglucosinolate = CoA + 2-benzoyloxy-3-butenylglucosinolate

Names: RXN-11448.c

Source identifiers: MetaCyc RXN-11448, ModelSEED rxn21838
MetaNetX MNXR116952
